Phosphatase: ALPL (alkaline phosphatase, biomineralization associated)
Species: Homo sapiens
Database: DEPOD

Protein substrates and sites (2):
- BAD (BCL2 associated agonist of cell death): Thr-117 SYPAGtEEDEG (in vitro); PMID 22820751
- H2AC11 (H2A clustered histone 11): (in vitro); PMID 6167574
